Regulated entity: ATRN
Type: protein
Organism: Homo sapiens
Identifier: O75882
Protein name: Attractin

Curated causal relations that act on it:
- ASIP (Agouti-signaling protein) up-regulates ATRN by binding.
  Evidence (PMID 11137996; Homo sapiens, skin): Attractin is a low-affinity receptor for agouti protein, but not agrp, in vitro and in vivo.